MNXR169750: reaction in the MetaNetX namespace

Reaction: PMF [side 1] + (9Z)-tetradecenoyl-CoA [side 1] + diphosphate [side 1] + AMP [side 1] = PMF [side 2] + (9Z)-tetradecenoate [side 2] + ATP [side 1] + CoA [side 1]
Mass and charge balanced. Transport between compartments.
Compounds:
- PMF (MNXM01; mnx:PMF), H, charge 1, SMILES [H+]
- (9Z)-tetradecenoyl-CoA (MNXM1103805; chebi:65060), C35H56N7O17P3S, charge -4, SMILES CCCC/C=C\CCCCCCCC(=O)SCCNC(=O)CCNC(=O)[C@H](O)C(C)(C)COP(=O)([O-])OP(=O)([O-])OC[C@H]1O[C@@H](N2C=NC3=C2N=CN=C3N)[C@H](O)[C@@H]1OP(=O)([O-])[O-]
- diphosphate (MNXM11; chebi:33019), HO7P2, charge -3, SMILES [H]OP(=O)([O-])OP(=O)([O-])[O-]
- AMP (MNXM728294; chebi:456215), C10H12N5O7P, charge -2, SMILES NC1=NC=NC2=C1N=CN2[C@@H]1O[C@H](COP(=O)([O-])[O-])[C@@H](O)[C@H]1O
- (9Z)-tetradecenoate (MNXM1364444; chebi:32370), C14H25O2, charge -1, SMILES CCCC/C=C\CCCCCCCC(=O)[O-]
- ATP (MNXM3; chebi:30616), C10H12N5O13P3, charge -4, SMILES NC1=NC=NC2=C1N=CN2[C@@H]1O[C@H](COP(=O)([O-])OP(=O)([O-])OP(=O)([O-])[O-])[C@@H](O)[C@H]1O
- CoA (MNXM727276; chebi:57287), C21H32N7O16P3S, charge -4, SMILES CC(C)(COP(=O)([O-])OP(=O)([O-])OC[C@H]1O[C@@H](N2C=NC3=C2N=CN=C3N)[C@H](O)[C@@H]1OP(=O)([O-])[O-])[C@@H](O)C(=O)NCCC(=O)NCCS

The same reaction in each source database:
- Rhea 51836: (9Z)-tetradecenoate(out) + ATP(in) + CoA(in) + H(+)(out) = (9Z)-tetradecenoyl-CoA(in) + AMP(in) + diphosphate(in) + H(+)(in)
